jasmonoyl-amino acid conjugates biosynthesis I

7 reactions in ModelSEED biochemistry, ordered through shared intermediates.

1. RXN-10435.c (rxn20909): ATP + L-Isoleucine + Jasmonate <=> PPi + AMP + H+ + (-)-Jasmonoyl-L-isoleucine. EC 6.3.-.-
2. RXN-10439.c (rxn20914): ATP + 1-Aminocyclopropane-1-carboxylate + Jasmonic-Acids <=> PPi + AMP + H+ + Jasmonoyl-ACCs. EC 6.3.-.-, 6.3.2.M5; dG'0 -8.5 +/- 0.5 kcal/mol (eQuilibrator)
3. RXN-10455.c (rxn20928): ATP + L-Isoleucine + Jasmonic-Acids <=> PPi + AMP + H+ + Jasmonoyl-Isoleucines. EC 6.3.-.-
4. RXN-10456.c (rxn20930): ATP + L-Phenylalanine + Jasmonic-Acids <=> PPi + AMP + H+ + Jasmonoyl-Phenylalanines. EC 6.3.-.-
5. RXN-10457.c (rxn20931): ATP + L-Valine + Jasmonic-Acids <=> PPi + AMP + H+ + Jasmonoyl-Valines. EC 6.3.-.-
6. RXN-10459.c (rxn20932): ATP + L-Leucine + Jasmonic-Acids <=> PPi + AMP + H+ + Jasmonoyl-Leucines. EC 6.3.-.-
7. RXN-10455.c.metaexp.CPD-11259_CPD-731 (rxn37022): ATP + L-Isoleucine + (+)-7-Isojasmonic acid <=> PPi + AMP + H+ + (+)-7-iso-JA-L-Ile. EC 6.3.-.-

Classes: Jasmonate Biosynthesis; Plant Hormone Biosynthesis; Hormone Biosynthesis

Contained in: superpathway of jasmonoyl-amino acid conjugates biosynthesis